Ortholog: 3'(2'), 5'-bisphosphate nucleotidase
KEGG ortholog K01082
Symbol: cysQ, MET22, BPNT1
EC: 3.1.3.7

Reactions catalysed
* Adenosine 3',5'-bisphosphate + H2O <=> AMP + Orthophosphate (R00188)
* 3'-Phosphoadenylyl sulfate + H2O <=> Adenylyl sulfate + Orthophosphate (R00508)

Pathways
* Sulfur metabolism (map00920)
* Metabolic pathways (map01100)
* Microbial metabolism in diverse environments (map01120)

Functional classification
* KEGG Orthology (KO) > Brite Hierarchies > Protein families: genetic information processing > Transfer RNA biogenesis
* Enzymes > 3. Hydrolases > 3.1  Acting on ester bonds > 3.1.3  Phosphoric-monoester hydrolases > 3.1.3.7  3'(2'),5'-bisphosphate nucleotidase
* Transfer RNA biogenesis > Eukaryotic type > tRNA degradation factors > Rapid tRNA decay (RTD) pathway factors

Genes in model organisms
* Homo sapiens (human): BPNT1
* Mus musculus (house mouse): Bpnt1
* Drosophila melanogaster (fruit fly): CG7789
* Caenorhabditis elegans (nematode): bpnt-1
* Saccharomyces cerevisiae (budding yeast): MET22
* Arabidopsis thaliana (thale cress): AT4G05090, HL
* Escherichia coli K-12 MG1655: cysQ
* Rattus norvegicus (rat): Bpnt1
* Danio rerio (zebrafish): bpnt1
* Schizosaccharomyces pombe (fission yeast): tol1
* Oryza sativa japonica (Japanese rice): 4331065, 4343581, 4343582
* Mycobacterium tuberculosis H37Rv: cysQ
* Pseudomonas aeruginosa PAO1: cysQ
* Synechocystis sp. PCC 6803: cysQ

Cross-references
* COG: COG1218
* GO: 0008441

References
* Spiegelberg BD et al. Cloning and characterization of a mammalian lithium-sensitive bisphosphate 3'-nucleotidase inhibited by inositol 1,4-bisphosphate. J Biol Chem 274:13619-28 (1999) doi:10.1074/jbc.274.19.13619
* Chernyakov I et al. Degradation of several hypomodified mature tRNA species in Saccharomyces cerevisiae is mediated by Met22 and the 5'-3' exonucleases Rat1 and Xrn1. Genes Dev 22:1369-80 (2008) doi:10.1101/gad.1654308
